Reaction: pyruvate + phenol + NH4(+) = L-tyrosine + H2O
Mass and charge balanced.
Compounds:
- pyruvate (MNXM23; chebi:15361), C3H3O3, charge -1, SMILES CC(=O)C(=O)[O-]
- phenol (MNXM320; chebi:15882), C6H6O, charge 0, SMILES OC1=CC=CC=C1
- NH4(+) (MNXM729302; chebi:28938), H4N, charge 1, SMILES [H][N+]([H])([H])[H]
- L-tyrosine (MNXM76; chebi:58315), C9H11NO3, charge 0, SMILES [NH3+][C@@H](CC1=CC=C(O)C=C1)C(=O)[O-]
- H2O (WATER; mnx:WATER), H2O, charge 0, SMILES [H]O[H]

The same reaction in each source database:
- KEGG: L-Tyrosine + H2O <=> Phenol + Pyruvate + Ammonia
- MetaCyc: L-tyrosine + H2O => phenol + pyruvate + ammonium
- Rhea: L-tyrosine + H2O = phenol + pyruvate + NH4(+)
- ModelSEED: H2O + L-Tyrosine = NH3 + Pyruvate + Phenol
- ModelSEED: H2O + L-Tyrosine = Pyruvate + Phenol + NH4+
- VMH: Water + L-tyrosine => Ammonium + Pyruvate + Phenol

Names: L-tyrosine phenol-lyase (deaminating; pyruvate-forming); L-Tyrosine phenol-lyase (deaminating); L-tyrosine phenol-lyase (deaminating; L-tyrosine phenol-lyase (deaminating); L-tyrosine phenol-lyase (deaminating, pyruvate-forming); R00728; beta-tyrosinase; pyruvate-forming); tyrosine phenol-lyase
EC numbers: 4.1.99.2 (tyrosine phenol-lyase)
Source identifiers: KEGG R00728, MetaCyc TYROSINE-PHENOL-LYASE-RXN, Rhea 21704, ModelSEED rxn00521, ModelSEED rxn47077, VMH TYRL
MetaNetX MNXR106655
